KE3 : Decrease, Tetrahydrobiopterin leads to KE4 : Uncoupling, eNOS
Key event relationship 953, AOP-Wiki
Upstream event: KE3 : Decrease, Tetrahydrobiopterin
Downstream event: KE4 : Uncoupling, eNOS

Taxa (evidence): Homo sapiens (high), Rattus norvegicus (high), Mus musculus (high), Bos taurus (high)
Life stages: All life stages (high)
Sex: Unspecific (high)

Part of:
- Peptide Oxidation Leading to Hypertension (AOP 149)

Description:
Oxidative stress leads to the excessive oxidation and depletion of BH4, resulting in eNOS uncoupling where eNOS produces superoxide rather than nitric oxide (Förstermann and Münzel, 2006).

Biological plausibility:
BH4 is an essential cofactor for eNOS and is required for its enzymatic activity to produce NO. The depletion of BH4 leading to eNOS uncoupling is well-studied, thus there is strong biological plausibility for this link.
Two mouse studies showed limited BH4 availability induced eNOS uncoupling by reducing eNOS activity, leading to decreased nitric oxide and increased superoxide. In the mouse endothelial cell line sEnd.1, BH4 deficiency induced eNOS uncoupling as determined by superoxide production and impaired vasodilation (Crabtree et al., 2009). In primary aortic endothelial cells of GTPCH1-knockout mice, BH4 depletion significantly reduced eNOS activity, increased basal superoxide production and decreased NO bioactivity (Chuaiphichai et al., 2014). In rat hearts, BH4 content and eNOS activity were decreased in a time-dependent manner following myocardial ischemia with a marked decline after thirty minutes, while superoxide generation increased (Dumitrescu et al., 2007).
BAECs undergoing hypoxia and reoxygenation had decreased BH4 and decreased NO production, which was partially restored by treatment with the xanthine oxidase inhibitor oxypurinol, N-acetyl-l-cysteine (NAC) and NAC+BH4 (De Pascali et al., 2014). Inhibition of BH4 due to treatment with 4-HNE decreased eNOS activity and NO production in BAECs (Whitsett et al., 2007).
Many studies demonstrated that BH4 treatment reduced eNOS-mediated superoxide generation and increased NO formation in bovine, mouse, and rat endothelium (Chen et al., 2011; De Pascali et al., 2014; Landmesser et al., 2003; Ozaki et al., 2002; Shinozaki et al., 2000). Clinical studies reported improvement endothelial function in cardiovascular disease after treatment with BH4 (Wang et al., 2014). Oral treatment with BH4 in hypertensive patients significantly decreased blood pressure.

Empirical evidence:
Include consideration of temporal concordance here
Multiple studies demonstrated a strong dependency between BH4 and eNOS uncoupling; decreased BH4 along with decreased eNOS activity, decreased NO production or increased superoxide generation were observed following various perturbations.
Prolonged myocardial ischemia (>30 min) in isolated rat hearts caused extensive BH4 depletion (95% depletion), which was paralleled by decreased eNOS activity (58% reduction) and increased superoxide generation from <0.01 relative fluorescence unit/mg protein to 0.3 measured using a fluorescence detector-based assay (Dumitrescu et al., 2007). Similarly, cardiac reperfusion patients exhibited a reduction in BH4 levels by 32%, decreased eNOS activity by 40% and increased superoxide production from 37.83 to 65.02 light unit/s/mg as detected using lucigenin-enhanced chemiluminescence (Jayaram et al., 2015).
In BAECs treated with 10 mmol/L DAHP or 25 μM 4-HNE for 4 hours, BH4 levels decreased (control: 10 pmol/mg, DAHP: 4.8 pmol/mg, 4-HNE: 6.1 pmol/mg). At 24 hours, a reduction in NO (control: 1678 pmol/mg, DAHP: 1274 pmol/mg, 4-HNE: 1106 pmol/mg) and increased superoxide formation (control: 59 pmol/mg, DAHP: 97 pmol/mg, 4-HNE: 122 pmol/mg) were observed (Whitsett et al., 2007). Another study in BAECs using DAHP showed similar results for BH4 (control: 20.5 pmol/mg, DAHP: 11.8 pmol/mg), superoxide (control: 100%, DAHP: 257%), and NO (control: 96%, DAHP: 60%) (Wang et al., 2008).
In BAECs undergoing hypoxia and reoxygenation (H/R), treatment with oxypurinol increased BH4 levels from 6.1 ± 0.9 pmol/mg protein (after H/R) to 11.9 ± 0.8 pmol/mg protein and increased NO from 34.2 ± 1.7% to 63.7 ± 3.0%, demonstrating that these key events are modulated together (De Pascali et al., 2014).
In a rat model of hypertension, BH4 depletion and eNOS uncoupling induced by aortic coarctation (AoCo) was reversed by treatment with clofibrate; eNOS activity increased from 6.927±3.475 ng L-citrulline/mg protein/30 min to 23.2 ± 9.034 ng L-citrulline/mg protein/30 min, BH4 levels increased from 17.144±2.251 pmol to 32.534±5.809 pmol, and superoxide decreased from relative fluorescence intensity of 32.22±2.903 to 24.59±1.124 (Cervantes-Pérez et al., 2012). Note that normal eNOS activity converts L-arginine to L-citrulline and produces NO; thus L-citrulline is an indirect measure of eNOS activity.

Uncertainties and inconsistencies:
The uncoupling of eNOS may also occur through other mechanisms such as S-glutathionylation of eNOS and depletion of L-arginine (Zweier et al., 2011).

Quantitative understanding:
Is it known how much change in the first event is needed to impact the second? Are there known modulators of the response-response relationships? Are there models or extrapolation approaches that help describe those relationships?
As BH4 is required for normal eNOS function, it could be possible that any change in BH4 may affect eNOS function. The studies above demonstrated that there are many modulators of the response-response relationships including cardiac reperfusion (Jayaram et al., 2015), DAHP (Wang et al., 2008; Whitsett et al., 2007), and 4-HNE (Whitsett et al., 2007).

Taxonomic applicability:
The relationship between BH4 depletion and eNOS uncoupling was observed in humans (Jayaram et al., 2015), cows (Wang et al., 2008; Whitsett et al., 2007), mice (Chuaiphichai et al., 2014; Crabtree et al., 2009) and rats (Cervantes-Pérez et al., 2012; Dumitrescu et al., 2007).

References:
Cervantes-Pérez, L.G., Ibarra-Lara, M. de la L., Escalante, B., Del Valle-Mondragón, L., Vargas-Robles, H., Pérez-Severiano, F., Pastelín, G., and Sánchez-Mendoza, M.A. (2012). Endothelial nitric oxide synthase impairment is restored by clofibrate treatment in an animal model of hypertension. Eur. J. Pharmacol. 685, 108–115.
Chen, C.-A., Lin, C.-H., Druhan, L.J., Wang, T.-Y., Chen, Y.-R., and Zweier, J.L. (2011). Superoxide induces endothelial nitric-oxide synthase protein thiyl radical formation, a novel mechanism regulating eNOS function and coupling. J. Biol. Chem. 286, 29098–29107.
Chuaiphichai, S., McNeill, E., Douglas, G., Crabtree, M.J., Bendall, J.K., Hale, A.B., Alp, N.J., and Channon, K.M. (2014). Cell-autonomous role of endothelial GTP cyclohydrolase 1 and tetrahydrobiopterin in blood pressure regulation. Hypertension 64, 530–540.
Crabtree, M.J., Tatham, A.L., Al-Wakeel, Y., Warrick, N., Hale, A.B., Cai, S., Channon, K.M., and Alp, N.J. (2009). Quantitative regulation of intracellular endothelial nitric-oxide synthase (eNOS) coupling by both tetrahydrobiopterin-eNOS stoichiometry and biopterin redox status: insights from cells with tet-regulated GTP cyclohydrolase I expression. J. Biol. Chem. 284, 1136–1144.
De Pascali, F., Hemann, C., Samons, K., Chen, C.-A., and Zweier, J.L. (2014). Hypoxia and reoxygenation induce endothelial nitric oxide synthase uncoupling in endothelial cells through tetrahydrobiopterin depletion and S-glutathionylation. Biochemistry (Mosc.) 53, 3679–3688.
Dumitrescu, C., Biondi, R., Xia, Y., Cardounel, A.J., Druhan, L.J., Ambrosio, G., and Zweier, J.L. (2007). Myocardial ischemia results in tetrahydrobiopterin (BH4) oxidation with impaired endothelial function ameliorated by BH4. Proc. Natl. Acad. Sci. U. S. A. 104, 15081–15086.
Förstermann, U., and Münzel, T. (2006). Endothelial nitric oxide synthase in vascular disease: from marvel to menace. Circulation 113, 1708–1714.
Jayaram, R., Goodfellow, N., Zhang, M.H., Reilly, S., Crabtree, M., De Silva, R., Sayeed, R., and Casadei, B. (2015). Molecular mechanisms of myocardial nitroso-redox imbalance during on-pump cardiac surgery. Lancet Lond. Engl. 385 Suppl 1, S49.
Landmesser, U., Dikalov, S., Price, S.R., McCann, L., Fukai, T., Holland, S.M., Mitch, W.E., and Harrison, D.G. (2003). Oxidation of tetrahydrobiopterin leads to uncoupling of endothelial cell nitric oxide synthase in hypertension. J. Clin. Invest. 111, 1201–1209.
Ozaki, M., Kawashima, S., Yamashita, T., Hirase, T., Namiki, M., Inoue, N., Hirata, K., Yasui, H., Sakurai, H., Yoshida, Y., et al. (2002). Overexpression of endothelial nitric oxide synthase accelerates atherosclerotic lesion formation in apoE-deficient mice. J. Clin. Invest. 110, 331–340.
Shinozaki, K., Nishio, Y., Okamura, T., Yoshida, Y., Maegawa, H., Kojima, H., Masada, M., Toda, N., Kikkawa, R., and Kashiwagi, A. (2000). Oral administration of tetrahydrobiopterin prevents endothelial dysfunction and vascular oxidative stress in the aortas of insulin-resistant rats. Circ. Res. 87, 566–573.
Wang, Q., Yang, M., Xu, H., and Yu, J. (2014). Tetrahydrobiopterin improves endothelial function in cardiovascular disease: a systematic review. Evid.-Based Complement. Altern. Med. ECAM 2014, 850312.
Wang, S., Xu, J., Song, P., Wu, Y., Zhang, J., Chul Choi, H., and Zou, M.-H. (2008). Acute inhibition of guanosine triphosphate cyclohydrolase 1 uncouples endothelial nitric oxide synthase and elevates blood pressure. Hypertension 52, 484–490.
Whitsett, J., Picklo, M.J., and Vasquez-Vivar, J. (2007). 4-Hydroxy-2-nonenal increases superoxide anion radical in endothelial cells via stimulated GTP cyclohydrolase proteasomal degradation. Arterioscler. Thromb. Vasc. Biol. 27, 2340–2347.